perfluorooctane sulfonic acid (part 9 of 39)
Mus musculus, Comparative Toxicogenomics Database, MeSH C076994

- [perfluorooctane sulfonic acid co-treated with Cellulose] results in increased expression of CYB5R1 mRNA (PMID 36331819)
- [perfluorooctane sulfonic acid co-treated with Inulin] results in increased expression of CYB5R3 mRNA (PMID 36331819)
- [perfluorooctane sulfonic acid co-treated with Pectins] results in increased expression of CYB5R3 mRNA (PMID 36331819)
- [perfluorooctane sulfonic acid co-treated with Cellulose] results in increased expression of CYBA mRNA (PMID 36331819)
- [perfluorooctane sulfonic acid co-treated with Cellulose] results in increased expression of CYBB mRNA (PMID 36331819)
- Cannabidiol inhibits the reaction [perfluorooctane sulfonic acid results in increased expression of CYCS mRNA] (PMID 36988283)
- Cannabidiol inhibits the reaction [perfluorooctane sulfonic acid results in increased expression of CYCS protein] (PMID 36988283)
- [perfluorooctane sulfonic acid co-treated with Inulin] results in decreased expression of CYGB mRNA (PMID 36331819)
- [perfluorooctane sulfonic acid co-treated with Cellulose] results in decreased expression of CYLD mRNA (PMID 36331819)
- [perfluorooctanoic acid co-treated with perfluorooctane sulfonic acid co-treated with ammonium 2,3,3,3-tetrafluoro-2-(heptafluoropropoxy)-propanoate co-treated with perfluorobutanesulfonic acid] results in increased expression of CYP11A1 mRNA (PMID 39141488)
- [perfluorooctane sulfonic acid co-treated with Cellulose] results in decreased expression of CYP17A1 mRNA (PMID 36331819)
- [perfluorooctane sulfonic acid co-treated with Inulin] results in decreased expression of CYP17A1 mRNA (PMID 36331819)
- [perfluorooctane sulfonic acid co-treated with Pectins] results in decreased expression of CYP17A1 mRNA (PMID 36331819)
- [perfluorooctanoic acid co-treated with perfluorooctane sulfonic acid co-treated with ammonium 2,3,3,3-tetrafluoro-2-(heptafluoropropoxy)-propanoate co-treated with perfluorobutanesulfonic acid] results in increased expression of CYP17A1 mRNA (PMID 39141488)
- [perfluorooctanoic acid co-treated with perfluorooctane sulfonic acid co-treated with ammonium 2,3,3,3-tetrafluoro-2-(heptafluoropropoxy)-propanoate co-treated with perfluorobutanesulfonic acid] results in increased expression of CYP17A1 protein (PMID 39141488)
- [perfluorooctanoic acid co-treated with perfluorooctane sulfonic acid co-treated with ammonium 2,3,3,3-tetrafluoro-2-(heptafluoropropoxy)-propanoate co-treated with perfluorobutanesulfonic acid] results in increased expression of CYP19A1 mRNA (PMID 39141488)
- [perfluorooctanoic acid co-treated with perfluorooctane sulfonic acid co-treated with ammonium 2,3,3,3-tetrafluoro-2-(heptafluoropropoxy)-propanoate co-treated with perfluorobutanesulfonic acid] results in increased expression of CYP19A1 protein (PMID 39141488)
- [perfluorooctane sulfonic acid co-treated with Cellulose] results in increased expression of CYP1A1 mRNA (PMID 36331819)
- [perfluorooctane sulfonic acid co-treated with Cellulose] results in increased expression of CYP1A2 mRNA (PMID 36331819)
- [perfluorooctane sulfonic acid co-treated with Inulin] results in increased expression of CYP1A2 mRNA (PMID 36331819)
- [perfluorooctane sulfonic acid co-treated with Pectins] results in increased expression of CYP1A2 mRNA (PMID 36331819)
- [perfluorooctane sulfonic acid co-treated with Cellulose] results in increased expression of CYP20A1 mRNA (PMID 36331819)
- [perfluorooctane sulfonic acid co-treated with Cellulose] results in increased expression of CYP26A1 mRNA (PMID 36331819)
- [perfluorooctane sulfonic acid co-treated with Pectins] results in decreased expression of CYP26B1 mRNA (PMID 36331819)
- [perfluorooctane sulfonic acid co-treated with Cellulose] results in decreased expression of CYP27A1 mRNA (PMID 36331819)
- [perfluorooctane sulfonic acid co-treated with Pectins] results in decreased expression of CYP27A1 mRNA (PMID 36331819)
- [perfluorooctane sulfonic acid co-treated with Cellulose] results in increased expression of CYP2A12 mRNA (PMID 36331819)
- [perfluorooctane sulfonic acid co-treated with Inulin] results in increased expression of CYP2A12 mRNA (PMID 36331819)
- [perfluorooctane sulfonic acid co-treated with Pectins] results in increased expression of CYP2A12 mRNA (PMID 36331819)
- [perfluorooctane sulfonic acid co-treated with Cellulose] results in increased expression of CYP2A21-PS mRNA (PMID 36331819)
- [perfluorooctane sulfonic acid co-treated with Inulin] results in increased expression of CYP2A21-PS mRNA (PMID 36331819)
- [perfluorooctane sulfonic acid co-treated with Pectins] results in increased expression of CYP2A21-PS mRNA (PMID 36331819)
- [perfluorooctane sulfonic acid co-treated with Cellulose] results in increased expression of CYP2A22 mRNA (PMID 36331819)
- [perfluorooctane sulfonic acid co-treated with Inulin] results in increased expression of CYP2A22 mRNA (PMID 36331819)
- [perfluorooctane sulfonic acid co-treated with Pectins] results in increased expression of CYP2A22 mRNA (PMID 36331819)
- [perfluorooctane sulfonic acid co-treated with Cellulose] results in increased expression of CYP2A4 mRNA (PMID 36331819)
- [perfluorooctane sulfonic acid co-treated with Pectins] results in increased expression of CYP2A4 mRNA (PMID 36331819)
- [perfluorooctane sulfonic acid co-treated with Cellulose] results in increased expression of CYP2A5 mRNA (PMID 36331819)
- [perfluorooctane sulfonic acid co-treated with Inulin] results in increased expression of CYP2A5 mRNA (PMID 36331819)
- [perfluorooctane sulfonic acid co-treated with Pectins] results in increased expression of CYP2A5 mRNA (PMID 36331819)
- [Dietary Fats co-treated with perfluorooctane sulfonic acid] results in increased expression of CYP2B10 mRNA (PMID 32979393, 33483757)
- [perfluorooctane sulfonic acid co-treated with Cellulose] results in increased expression of CYP2B10 mRNA (PMID 36331819)
- [perfluorooctane sulfonic acid co-treated with Ethanol] results in increased expression of CYP2B10 mRNA (PMID 40347464)
- [perfluorooctane sulfonic acid co-treated with Ethanol] results in increased expression of CYP2B10 protein (PMID 40347464)
- [perfluorooctane sulfonic acid co-treated with Inulin] results in increased expression of CYP2B10 mRNA (PMID 36331819)
- [perfluorooctane sulfonic acid co-treated with Pectins] results in increased expression of CYP2B10 mRNA (PMID 36331819)
- PPARA protein inhibits the reaction [perfluorooctane sulfonic acid results in increased expression of CYP2B10 mRNA] (PMID 20936131)
- [perfluorooctane sulfonic acid co-treated with Cellulose] results in increased expression of CYP2B13 mRNA (PMID 36331819)
- [perfluorooctane sulfonic acid co-treated with Pectins] results in increased expression of CYP2B13 mRNA (PMID 36331819)
- [perfluorooctane sulfonic acid co-treated with Cellulose] results in increased expression of CYP2B9 mRNA (PMID 36331819)
- [perfluorooctane sulfonic acid co-treated with Pectins] results in increased expression of CYP2B9 mRNA (PMID 36331819)
- [perfluorooctane sulfonic acid co-treated with Inulin] results in increased expression of CYP2C23 mRNA (PMID 36331819)
- [Dietary Fats co-treated with perfluorooctane sulfonic acid] results in increased expression of CYP2C29 mRNA (PMID 32979393, 33483757)
- [Dietary Fats co-treated with perfluorooctane sulfonic acid] results in increased expression of CYP2C29 protein (PMID 32979393)
- [perfluorooctane sulfonic acid co-treated with Cellulose] results in increased expression of CYP2C29 mRNA (PMID 36331819)
- [perfluorooctane sulfonic acid co-treated with Dietary Fats co-treated with Dietary Carbohydrates] results in increased expression of CYP2C29 protein (PMID 32991729)
- [perfluorooctane sulfonic acid co-treated with Inulin] results in increased expression of CYP2C29 mRNA (PMID 36331819)
- [perfluorooctane sulfonic acid co-treated with Pectins] results in increased expression of CYP2C29 mRNA (PMID 36331819)
- [perfluorooctane sulfonic acid co-treated with Cellulose] results in increased expression of CYP2C37 mRNA (PMID 36331819)
- [perfluorooctane sulfonic acid co-treated with Dietary Fats co-treated with Dietary Carbohydrates] results in increased expression of CYP2C37 protein (PMID 32991729)
- [perfluorooctane sulfonic acid co-treated with Inulin] results in increased expression of CYP2C37 mRNA (PMID 36331819)
- [perfluorooctane sulfonic acid co-treated with Pectins] results in increased expression of CYP2C37 mRNA (PMID 36331819)
- [perfluorooctane sulfonic acid co-treated with Cellulose] results in decreased expression of CYP2C40 mRNA (PMID 36331819)
- [perfluorooctane sulfonic acid co-treated with Pectins] results in decreased expression of CYP2C40 mRNA (PMID 36331819)
- [perfluorooctane sulfonic acid co-treated with Cellulose] results in increased expression of CYP2C50 mRNA (PMID 36331819)
- [perfluorooctane sulfonic acid co-treated with Dietary Fats co-treated with Dietary Carbohydrates] results in increased expression of CYP2C50 protein (PMID 32991729)
- [perfluorooctane sulfonic acid co-treated with Inulin] results in increased expression of CYP2C50 mRNA (PMID 36331819)
- [perfluorooctane sulfonic acid co-treated with Pectins] results in increased expression of CYP2C50 mRNA (PMID 36331819)
- [perfluorooctane sulfonic acid co-treated with Cellulose] results in increased expression of CYP2C52-PS mRNA (PMID 36331819)
- [perfluorooctane sulfonic acid co-treated with Inulin] results in increased expression of CYP2C52-PS mRNA (PMID 36331819)
- [perfluorooctane sulfonic acid co-treated with Cellulose] results in increased expression of CYP2C53-PS mRNA (PMID 36331819)
- [perfluorooctane sulfonic acid co-treated with Inulin] results in increased expression of CYP2C53-PS mRNA (PMID 36331819)
- [perfluorooctane sulfonic acid co-treated with Pectins] results in increased expression of CYP2C53-PS mRNA (PMID 36331819)
- [perfluorooctane sulfonic acid co-treated with Cellulose] results in increased expression of CYP2C54 mRNA (PMID 36331819)
- [perfluorooctane sulfonic acid co-treated with Inulin] results in increased expression of CYP2C54 mRNA (PMID 36331819)
- [perfluorooctane sulfonic acid co-treated with Pectins] results in increased expression of CYP2C54 mRNA (PMID 36331819)
- [Dietary Fats co-treated with perfluorooctane sulfonic acid] results in increased expression of CYP2C55 mRNA (PMID 33483757)
- [perfluorooctane sulfonic acid co-treated with Cellulose] results in increased expression of CYP2C55 mRNA (PMID 36331819)
- [perfluorooctane sulfonic acid co-treated with Inulin] results in increased expression of CYP2C55 mRNA (PMID 36331819)
- [perfluorooctane sulfonic acid co-treated with Pectins] results in increased expression of CYP2C55 mRNA (PMID 36331819)
- PPARA protein inhibits the reaction [perfluorooctane sulfonic acid results in increased expression of CYP2C55 mRNA] (PMID 20936131)
- [perfluorooctane sulfonic acid co-treated with Cellulose] results in increased expression of CYP2C65 mRNA (PMID 36331819)
- [perfluorooctane sulfonic acid co-treated with Inulin] results in increased expression of CYP2C65 mRNA (PMID 36331819)
- [perfluorooctane sulfonic acid co-treated with Pectins] results in increased expression of CYP2C65 mRNA (PMID 36331819)
- PPARA protein inhibits the reaction [perfluorooctane sulfonic acid results in increased expression of CYP2C65 mRNA] (PMID 20936131)
- [perfluorooctane sulfonic acid co-treated with Inulin] results in increased expression of CYP2C66 mRNA (PMID 36331819)
- [perfluorooctane sulfonic acid co-treated with Cellulose] results in decreased expression of CYP2C67 mRNA (PMID 36331819)
- [perfluorooctane sulfonic acid co-treated with Pectins] results in decreased expression of CYP2C67 mRNA (PMID 36331819)
- [perfluorooctane sulfonic acid co-treated with Cellulose] results in decreased expression of CYP2C68 mRNA (PMID 36331819)
- [perfluorooctane sulfonic acid co-treated with Inulin] results in decreased expression of CYP2C68 mRNA (PMID 36331819)
- [perfluorooctane sulfonic acid co-treated with Pectins] results in decreased expression of CYP2C68 mRNA (PMID 36331819)
- [perfluorooctane sulfonic acid co-treated with Cellulose] results in decreased expression of CYP2C69 mRNA (PMID 36331819)
- [perfluorooctane sulfonic acid co-treated with Inulin] results in decreased expression of CYP2C69 mRNA (PMID 36331819)
- [perfluorooctane sulfonic acid co-treated with Pectins] results in decreased expression of CYP2C69 mRNA (PMID 36331819)
- [perfluorooctane sulfonic acid co-treated with Cellulose] results in decreased expression of CYP2C70 mRNA (PMID 36331819)
- [perfluorooctane sulfonic acid co-treated with Inulin] results in decreased expression of CYP2C70 mRNA (PMID 36331819)
- PPARA protein promotes the reaction [perfluorooctane sulfonic acid results in decreased expression of CYP2C70 mRNA] (PMID 20936131)
- [perfluorooctane sulfonic acid co-treated with Inulin] results in increased expression of CYP2D10 mRNA (PMID 36331819)
- [perfluorooctane sulfonic acid co-treated with Inulin] results in increased expression of CYP2D12 mRNA (PMID 36331819)
- [perfluorooctane sulfonic acid co-treated with Cellulose] results in increased expression of CYP2D22 mRNA (PMID 36331819)
- [perfluorooctane sulfonic acid co-treated with Inulin] results in increased expression of CYP2D22 mRNA (PMID 36331819)
- [perfluorooctane sulfonic acid co-treated with Pectins] results in increased expression of CYP2D22 mRNA (PMID 36331819)
- [perfluorooctane sulfonic acid co-treated with Cellulose] results in increased expression of CYP2D26 mRNA (PMID 36331819)
- [perfluorooctane sulfonic acid co-treated with Cellulose] results in decreased expression of CYP2D37-PS mRNA (PMID 36331819)
- [perfluorooctane sulfonic acid co-treated with Cellulose] results in decreased expression of CYP2D40 mRNA (PMID 36331819)
- [perfluorooctane sulfonic acid co-treated with Pectins] results in decreased expression of CYP2D40 mRNA (PMID 36331819)
- [perfluorooctane sulfonic acid co-treated with Inulin] results in increased expression of CYP2D41-PS mRNA (PMID 36331819)
- [perfluorooctane sulfonic acid co-treated with Pectins] results in increased expression of CYP2D41-PS mRNA (PMID 36331819)
- [perfluorooctane sulfonic acid co-treated with Cellulose] results in decreased expression of CYP2E1 mRNA (PMID 36331819)
- [perfluorooctane sulfonic acid co-treated with Ethanol] results in increased expression of CYP2E1 mRNA (PMID 40347464)
- [perfluorooctane sulfonic acid co-treated with Inulin] results in decreased expression of CYP2F2 mRNA (PMID 36331819)
- [perfluorooctane sulfonic acid co-treated with Pectins] results in decreased expression of CYP2F2 mRNA (PMID 36331819)
- [perfluorooctane sulfonic acid co-treated with Inulin] results in increased expression of CYP2G1 mRNA (PMID 36331819)
- [perfluorooctane sulfonic acid co-treated with Pectins] results in increased expression of CYP2G1 mRNA (PMID 36331819)
- [perfluorooctane sulfonic acid co-treated with Inulin] results in increased expression of CYP2J6 mRNA (PMID 36331819)
- [perfluorooctane sulfonic acid co-treated with Pectins] results in increased expression of CYP2J6 mRNA (PMID 36331819)
- [perfluorooctane sulfonic acid co-treated with Inulin] results in increased expression of CYP2R1 mRNA (PMID 36331819)
- [perfluorooctane sulfonic acid co-treated with Pectins] results in decreased expression of CYP2U1 mRNA (PMID 36331819)
- [Dietary Fats co-treated with perfluorooctane sulfonic acid] results in decreased expression of CYP39A1 mRNA (PMID 33483757)
- [perfluorooctane sulfonic acid co-treated with Cellulose] results in decreased expression of CYP39A1 mRNA (PMID 36331819)
- [perfluorooctane sulfonic acid co-treated with Inulin] results in decreased expression of CYP39A1 mRNA (PMID 36331819)
- [perfluorooctane sulfonic acid co-treated with Pectins] results in decreased expression of CYP39A1 mRNA (PMID 36331819)
- [Dietary Fats co-treated with perfluorooctane sulfonic acid] results in increased expression of CYP3A11 mRNA (PMID 32979393)
- [Dietary Fats co-treated with perfluorooctane sulfonic acid] results in increased expression of CYP3A11 protein (PMID 32979393)
- [perfluorooctane sulfonic acid co-treated with Cellulose] results in increased expression of CYP3A11 mRNA (PMID 36331819)
- [perfluorooctane sulfonic acid co-treated with Ethanol] results in increased expression of CYP3A11 mRNA (PMID 40347464)
- [perfluorooctane sulfonic acid co-treated with Ethanol] results in increased expression of CYP3A11 protein (PMID 40347464)
- [perfluorooctane sulfonic acid co-treated with Inulin] results in increased expression of CYP3A11 mRNA (PMID 36331819)
- [perfluorooctane sulfonic acid co-treated with Pectins] results in increased expression of CYP3A11 mRNA (PMID 36331819)
- [perfluorooctane sulfonic acid co-treated with Cellulose] results in increased expression of CYP3A13 mRNA (PMID 36331819)
- [perfluorooctane sulfonic acid co-treated with Inulin] results in increased expression of CYP3A13 mRNA (PMID 36331819)
- [perfluorooctane sulfonic acid co-treated with Pectins] results in increased expression of CYP3A13 mRNA (PMID 36331819)
- [perfluorooctane sulfonic acid co-treated with Cellulose] results in increased expression of CYP3A25 mRNA (PMID 36331819)
- [perfluorooctane sulfonic acid co-treated with Inulin] results in increased expression of CYP3A25 mRNA (PMID 36331819)
- [perfluorooctane sulfonic acid co-treated with Pectins] results in increased expression of CYP3A25 mRNA (PMID 36331819)
- [Dietary Fats co-treated with perfluorooctane sulfonic acid] results in increased expression of CYP3A44 mRNA (PMID 33483757)
- [perfluorooctane sulfonic acid co-treated with Cellulose] results in increased expression of CYP3A57 mRNA (PMID 36331819)
- [perfluorooctane sulfonic acid co-treated with Cellulose] results in increased expression of CYP3A59 mRNA (PMID 36331819)
- [perfluorooctane sulfonic acid co-treated with Inulin] results in increased expression of CYP3A59 mRNA (PMID 36331819)
- [perfluorooctane sulfonic acid co-treated with Pectins] results in increased expression of CYP3A59 mRNA (PMID 36331819)
- [Dietary Fats co-treated with perfluorooctane sulfonic acid] results in increased expression of CYP4A10 mRNA (PMID 32979393)
- [Dietary Fats co-treated with perfluorooctane sulfonic acid] results in increased expression of CYP4A10 protein (PMID 32979393)
- NR1H3 gene mutant form inhibits the reaction [perfluorooctane sulfonic acid results in increased expression of CYP4A10 mRNA] (PMID 25949234)
- [perfluorooctane sulfonic acid co-treated with Cellulose] results in increased expression of CYP4A10 mRNA (PMID 36331819)
- [perfluorooctane sulfonic acid co-treated with Ethanol] results in increased expression of CYP4A10 mRNA (PMID 40347464)
- [perfluorooctane sulfonic acid co-treated with Ethanol] results in increased expression of CYP4A10 protein (PMID 40347464)
- [perfluorooctane sulfonic acid co-treated with Inulin] results in increased expression of CYP4A10 mRNA (PMID 36331819)
- [perfluorooctane sulfonic acid co-treated with Pectins] results in increased expression of CYP4A10 mRNA (PMID 36331819)
- PPARA protein affects the reaction [perfluorooctane sulfonic acid results in increased expression of CYP4A10 mRNA] (PMID 34861291)
- [Dietary Fats co-treated with perfluorooctane sulfonic acid] results in increased expression of CYP4A12A mRNA (PMID 32979393)
- [Dietary Fats co-treated with perfluorooctane sulfonic acid] results in increased expression of CYP4A12A protein (PMID 32979393)
- [perfluorooctane sulfonic acid co-treated with Cellulose] results in increased expression of CYP4A12A mRNA (PMID 36331819)
- [perfluorooctane sulfonic acid co-treated with Dietary Fats co-treated with Dietary Carbohydrates] results in increased expression of CYP4A12A protein (PMID 32991729)
- [perfluorooctane sulfonic acid co-treated with Inulin] results in increased expression of CYP4A12A mRNA (PMID 36331819)
- [perfluorooctane sulfonic acid co-treated with Pectins] results in increased expression of CYP4A12A mRNA (PMID 36331819)
- perfluorooctane sulfonic acid inhibits the reaction [Dietary Fats results in decreased expression of CYP4A12A mRNA] (PMID 32979393)
- [Dietary Fats co-treated with perfluorooctane sulfonic acid] results in increased expression of CYP4A12B mRNA (PMID 33483757)
- [perfluorooctane sulfonic acid co-treated with Cellulose] results in increased expression of CYP4A12B mRNA (PMID 36331819)
- [perfluorooctane sulfonic acid co-treated with Inulin] results in increased expression of CYP4A12B mRNA (PMID 36331819)
- [perfluorooctane sulfonic acid co-treated with Pectins] results in increased expression of CYP4A12B mRNA (PMID 36331819)
- [Dietary Fats co-treated with perfluorooctane sulfonic acid] results in increased expression of CYP4A14 mRNA (PMID 32979393)
- [Dietary Fats co-treated with perfluorooctane sulfonic acid] results in increased expression of CYP4A14 protein (PMID 32979393)
- [perfluorooctane sulfonic acid co-treated with Cellulose] results in increased expression of CYP4A14 mRNA (PMID 36331819)
- [perfluorooctane sulfonic acid co-treated with Dietary Fats co-treated with Dietary Carbohydrates] results in increased expression of CYP4A14 mRNA (PMID 32991729)
- [perfluorooctane sulfonic acid co-treated with Dietary Fats co-treated with Dietary Carbohydrates] results in increased expression of CYP4A14 protein (PMID 32991729)
- [perfluorooctane sulfonic acid co-treated with Inulin] results in increased expression of CYP4A14 mRNA (PMID 36331819)
- [perfluorooctane sulfonic acid co-treated with Cellulose] results in increased expression of CYP4A31 mRNA (PMID 36331819)
- [perfluorooctane sulfonic acid co-treated with Inulin] results in increased expression of CYP4A31 mRNA (PMID 36331819)
- [perfluorooctane sulfonic acid co-treated with Pectins] results in increased expression of CYP4A31 mRNA (PMID 36331819)
- [perfluorooctane sulfonic acid co-treated with Inulin] results in increased expression of CYP4A32 mRNA (PMID 36331819)
- [perfluorooctane sulfonic acid co-treated with Pectins] results in increased expression of CYP4A32 mRNA (PMID 36331819)
- [perfluorooctane sulfonic acid co-treated with Cellulose] results in decreased expression of CYP4F14 mRNA (PMID 36331819)
- [perfluorooctane sulfonic acid co-treated with Inulin] results in decreased expression of CYP4F14 mRNA (PMID 36331819)
- [perfluorooctane sulfonic acid co-treated with Pectins] results in decreased expression of CYP4F14 mRNA (PMID 36331819)
- [perfluorooctane sulfonic acid co-treated with Cellulose] results in increased expression of CYP4F15 mRNA (PMID 36331819)
- [perfluorooctane sulfonic acid co-treated with Inulin] results in increased expression of CYP4F15 mRNA (PMID 36331819)
- [perfluorooctane sulfonic acid co-treated with Pectins] results in increased expression of CYP4F15 mRNA (PMID 36331819)
- [perfluorooctane sulfonic acid co-treated with Cellulose] results in increased expression of CYP4F16 mRNA (PMID 36331819)
- [perfluorooctane sulfonic acid co-treated with Cellulose] results in decreased expression of CYP4V3 mRNA (PMID 36331819)
- [perfluorooctane sulfonic acid co-treated with Pectins] results in decreased expression of CYP4V3 mRNA (PMID 36331819)
- [perfluorooctane sulfonic acid co-treated with Cellulose] results in decreased expression of CYP7A1 mRNA (PMID 36331819)
- PPARA protein promotes the reaction [perfluorooctane sulfonic acid results in decreased expression of CYP7A1 mRNA] (PMID 20936131)
- [perfluorooctane sulfonic acid co-treated with Cellulose] results in decreased expression of CYP7B1 mRNA (PMID 36331819)
- [perfluorooctane sulfonic acid co-treated with Pectins] results in decreased expression of CYP7B1 mRNA (PMID 36331819)
- [perfluorooctane sulfonic acid co-treated with Cellulose] results in decreased expression of CYR61 mRNA (PMID 36331819)
- [perfluorooctanoic acid co-treated with perfluorooctane sulfonic acid co-treated with ammonium 2,3,3,3-tetrafluoro-2-(heptafluoropropoxy)-propanoate co-treated with perfluorobutanesulfonic acid] results in increased expression of CYR61 mRNA (PMID 39141488)
- [perfluorooctane sulfonic acid co-treated with Cellulose] results in decreased expression of CYSLTR2 mRNA (PMID 36331819)
- [perfluorooctane sulfonic acid co-treated with Cellulose] results in increased expression of CYSTM1 mRNA (PMID 36331819)
- [perfluorooctane sulfonic acid co-treated with Pectins] results in increased expression of CYSTM1 mRNA (PMID 36331819)
- [perfluorooctane sulfonic acid co-treated with Cellulose] results in decreased expression of CYTH1 mRNA (PMID 36331819)
- [perfluorooctane sulfonic acid co-treated with Inulin] results in increased expression of D2HGDH mRNA (PMID 36331819)
- [perfluorooctane sulfonic acid co-treated with Pectins] results in increased expression of D5ERTD605E mRNA (PMID 36331819)
- [perfluorooctane sulfonic acid co-treated with Cellulose] results in decreased expression of DAAM1 mRNA (PMID 36331819)
- [perfluorooctane sulfonic acid co-treated with Cellulose] results in decreased expression of DAG1 mRNA (PMID 36331819)
- [perfluorooctane sulfonic acid co-treated with Cellulose] results in decreased expression of DAGLB mRNA (PMID 36331819)
- [perfluorooctane sulfonic acid co-treated with Pectins] results in decreased expression of DAGLB mRNA (PMID 36331819)
- [perfluorooctane sulfonic acid co-treated with Cellulose] results in increased expression of DAP3 mRNA (PMID 36331819)
- [perfluorooctane sulfonic acid co-treated with Cellulose] results in decreased expression of DAPK1 mRNA (PMID 36331819)
- [perfluorooctane sulfonic acid co-treated with Inulin] results in decreased expression of DAPK1 mRNA (PMID 36331819)
- [perfluorooctane sulfonic acid co-treated with Pectins] results in decreased expression of DAPK1 mRNA (PMID 36331819)
- [perfluorooctane sulfonic acid co-treated with Pectins] results in decreased expression of DAXX mRNA (PMID 36331819)
- [perfluorooctane sulfonic acid co-treated with Cellulose] results in increased expression of DAZAP1 mRNA (PMID 36331819)
- [perfluorooctane sulfonic acid co-treated with Cellulose] results in increased expression of DBI mRNA (PMID 36331819)
- [perfluorooctane sulfonic acid co-treated with Inulin] results in increased expression of DBI mRNA (PMID 36331819)
- [perfluorooctane sulfonic acid co-treated with Pectins] results in increased expression of DBI mRNA (PMID 36331819)
- PPARA protein affects the reaction [perfluorooctane sulfonic acid results in increased expression of DBI mRNA] (PMID 28558994)
- [perfluorooctane sulfonic acid co-treated with Cellulose] results in decreased expression of DCAF11 mRNA (PMID 36331819)
- [perfluorooctane sulfonic acid co-treated with Cellulose] results in increased expression of DCAF12 mRNA (PMID 36331819)
- [perfluorooctane sulfonic acid co-treated with Inulin] results in increased expression of DCAF12 mRNA (PMID 36331819)
- [perfluorooctane sulfonic acid co-treated with Cellulose] results in increased expression of DCAF12L1 mRNA (PMID 36331819)
- [perfluorooctane sulfonic acid co-treated with Inulin] results in increased expression of DCAF12L1 mRNA (PMID 36331819)
- [perfluorooctane sulfonic acid co-treated with Pectins] results in increased expression of DCAF12L1 mRNA (PMID 36331819)
- [perfluorooctane sulfonic acid co-treated with Cellulose] results in increased expression of DCAF4 mRNA (PMID 36331819)
- [perfluorooctane sulfonic acid co-treated with Cellulose] results in decreased expression of DCAF5 mRNA (PMID 36331819)
- [perfluorooctane sulfonic acid co-treated with Cellulose] results in decreased expression of DCAF6 mRNA (PMID 36331819)
- [perfluorooctane sulfonic acid co-treated with Inulin] results in decreased expression of DCAKD mRNA (PMID 36331819)
- [perfluorooctane sulfonic acid co-treated with Inulin] results in decreased expression of DCBLD1 mRNA (PMID 36331819)
- [perfluorooctane sulfonic acid co-treated with Pectins] results in decreased expression of DCBLD1 mRNA (PMID 36331819)
- [perfluorooctane sulfonic acid co-treated with Pectins] results in increased expression of DCLK3 mRNA (PMID 36331819)
- [perfluorooctane sulfonic acid co-treated with Inulin] results in decreased expression of DCN mRNA (PMID 36331819)
- [perfluorooctane sulfonic acid co-treated with Cellulose] results in increased expression of DCP1B mRNA (PMID 36331819)
- [perfluorooctane sulfonic acid co-treated with Cellulose] results in decreased expression of DCT mRNA (PMID 36331819)
- [perfluorooctane sulfonic acid co-treated with Cellulose] results in increased expression of DCTD mRNA (PMID 36331819)
- [perfluorooctane sulfonic acid co-treated with Cellulose] results in increased expression of DCTN2 mRNA (PMID 36331819)
- [perfluorooctane sulfonic acid co-treated with Pectins] results in increased expression of DCTN4 mRNA (PMID 36331819)
- [perfluorooctane sulfonic acid co-treated with Cellulose] results in increased expression of DCTPP1 mRNA (PMID 36331819)
- [perfluorooctane sulfonic acid co-treated with Inulin] results in increased expression of DCTPP1 mRNA (PMID 36331819)
- [perfluorooctane sulfonic acid co-treated with Inulin] results in decreased expression of DCUN1D2 mRNA (PMID 36331819)
- [perfluorooctane sulfonic acid co-treated with Pectins] results in decreased expression of DCUN1D2 mRNA (PMID 36331819)
